MNXR187057: reaction in the MetaNetX namespace

Reaction: NADH (MNXM10) + an aromatic aldehyde (MNXM5058) = Aromatic-Primary-Alcohols (MNXM730358) + NAD(+) (MNXM8)
Not balanced or not checked.
Compounds:
- NADH (MNXM10; chebi:57945), C21H27N7O14P2, charge -2, SMILES NC(=O)C1=CN([C@@H]2O[C@H](COP(=O)([O-])OP(=O)([O-])OC[C@H]3O[C@@H](N4C=NC5=C4N=CN=C5N)[C@H](O)[C@@H]3O)[C@@H](O)[C@H]2O)C=CC1
- an aromatic aldehyde (MNXM5058; chebi:33855), CHO*, charge 0, SMILES [*]C=O
- Aromatic-Primary-Alcohols (MNXM730358; seedM:cpd22395), CH3O*, charge 0, SMILES [*]C([H])([H])O[H]
- NAD(+) (MNXM8; chebi:57540), C21H26N7O14P2, charge -1, SMILES NC(=O)C1=CC=C[N+]([C@@H]2O[C@H](COP(=O)([O-])OP(=O)([O-])OC[C@H]3O[C@@H](N4C=NC5=C4N=CN=C5N)[C@H](O)[C@@H]3O)[C@@H](O)[C@H]2O)=C1

The same reaction in each source database:
- ModelSEED rxn46762: NAD + Aromatic-Primary-Alcohols = NADH + H+ + Aryl-Aldehyde
